Regulon: Rex regulon
Species: Lactobacillus johnsonii NCC 533
Database: RegPrecise 3
Biological process: Energy metabolism
Effector: NADH
Regulator family: Rex
Regulator locus tag: LJ0455
Regulog: Rex - Lactobacillaceae
Regulator type: Transcription factor
Regulation mode: repressor
Size: 2 genes in 2 operons
Method: comparative genomics reconstruction; positions are relative to the first gene's start codon

Regulated operons:
- ldh. Site: TTGTTAAATAAATCACTA at -40 (score 5.4). Genes: ldh (LJ0274): L-lactate dehydrogenase (EC 1.1.1.27).
- adhE. Sites: TTATTAAAATTTTAACAT at -289 (score 4.8); TTGTGAAATATTTTTCAA at -191 (score 5.3); TTGTAAAAAGATGCACAA at -104 (score 5). Genes: adhE (LJ1766): Alcohol dehydrogenase (EC 1.1.1.1), Fe-dependent; Acetaldehyde dehydrogenase (EC 1.2.1.10).
